Caption: Hypothetical diagram showing neural mechanisms of bladder function in normal (intact) and PD. The micturition reflex is controlled by the spinobulbospinal pathway passing through the periaqueductal gray matter (PAG) in the midbrain and the pontine micturition center (PMC). This neural circuit is under the control of higher centers. A, In intact conditions, tonic activation (+) of dopaminergic neurons in the substantia nigra pars compacta (SN) activates dopamine D1 receptors expressed on GABAergic inhibitory neurons in the striatum in order to inhibit the micturition reflex. At the same time, D1 receptor stimulation suppresses the activity of adenosinergic neurons, which exert an excitatory effect on micturition via adenosine A2A receptors. B, In PD, dopaminergic neurons in the SN are lost, leading to the loss of dopamine D1 receptor activation, which results in reduced activation of inhibitory GABAergic neurons in the striatum. At the same time, reduced D1 receptor stimulation enhances the adenosinergic mechanism to stimulate adenosine A2A receptors, leading to facilitation of the spinobulbospinal pathway controlling the micturition reflex. Administration of adenosine A2A receptor antagonists could suppress A2A receptor–mediated activation of the micturition reflex to reduce bladder overactivity in PD. D1 indicates dopamine D1 receptor; GABA, γ-aminobutyric acid. Modified with permission from Yoshimura et al.
Paper: Long-term Outcome of Adenosine A2A Receptor Antagonist on Lower Urinary Tract Symptoms in Male Parkinson Disease Patients. Takeya Kitta, et al. Clin Neuropharmacol. 2018 May;41(3):98-102. PMC5965927, F1
Pathway figure: Hypothetical diagram showing neural mechanisms of bladder function in normal (intact) and PD
